# ANAC055 regulon

Organism: Arabidopsis thaliana
Source: ATRM (Arabidopsis Transcriptional Regulatory Map)

Activated targets (3):
- LOX2 (AT3G45140), lipoxygenase 2: PMID 18427573
- VSP1 (AT5G24780), vegetative storage protein 1: PMID 18427573
- ERD1 (AT5G51070), Clp ATPase: PMID 19126699

Regulator gene: AT3G15500, NAC domain containing protein 3
